MNXR188060: reaction in the MetaNetX namespace

Reaction: a reduced two electron carrier + urolithin M5 = urolithin E + Acceptor + H2O
Not balanced or not checked.
Compounds:
- a reduced two electron carrier (MNXM36; metacycM:Donor-H2), H4*, charge 0, SMILES [H][*]([H])([H])[H]
- urolithin M5 (MNXM818758; metacycM:CPD-20716), C13H8O7, charge 0, SMILES O=C1OC2=C(C=CC(O)=C2O)C2=C(O)C(O)=C(O)C=C12
- urolithin E (MNXM818760; metacycM:CPD-20719), C13H8O6, charge 0, SMILES O=C1OC2=C(C=CC(O)=C2O)C2=C(O)C=C(O)C=C12
- Acceptor (MNXM8975; keggC:C00028)
- H2O (WATER; mnx:WATER), H2O, charge 0, SMILES [H]O[H]

The same reaction in each source database:
- MetaCyc RXN-19222: urolithin M5 + a reduced two electron carrier => urolithin E + H2O + an oxidized electron carrier
- ModelSEED rxn48544: Donor-H2 + urolithin M5 = H2O + Acceptor + urolithin E
